benzo(b)fluoranthene
Caenorhabditis elegans, Comparative Toxicogenomics Database, MeSH C006703

Interactions in context:
- [benz(a)anthracene co-treated with benzo(b)fluoranthene co-treated with benzo(k)fluoranthene co-treated with Benzo(a)pyrene co-treated with indeno(1,2,3-cd)pyrene co-treated with 1,12-benzoperylene co-treated with 1,2,5,6-dibenzanthracene] results in decreased expression of AMA-1 mRNA (PMID 21381052)
- [benz(a)anthracene co-treated with benzo(b)fluoranthene co-treated with benzo(k)fluoranthene co-treated with Benzo(a)pyrene co-treated with indeno(1,2,3-cd)pyrene co-treated with 1,12-benzoperylene co-treated with 1,2,5,6-dibenzanthracene] results in decreased expression of HSP-90 mRNA (PMID 21381052)
- [benz(a)anthracene co-treated with benzo(b)fluoranthene co-treated with benzo(k)fluoranthene co-treated with Benzo(a)pyrene co-treated with indeno(1,2,3-cd)pyrene co-treated with 1,12-benzoperylene co-treated with 1,2,5,6-dibenzanthracene] results in decreased expression of VIT-5 mRNA (PMID 21381052)
